DUMP biosynthesis in Leptospira biflexa serovar Patoc (strain Patoc 1 / Ames)

Class: Pyrimidine metabolism

Sub-pathway: dUMP from dCTP
Step 1 of 1: dCTP deaminase, dUMP-forming, gene dcd (LBF_3134), UniProt B0SH49, EC 3.5.4.30
  dCTP + 2 H2O = dUMP + NH4(+) + diphosphate [RHEA:19205]
  Function: Bifunctional enzyme that catalyzes both the deamination of dCTP to dUTP and the hydrolysis of dUTP to dUMP without releasing the toxic dUTP intermediate.
  Evidence for the pathway: by sequence model
